MNXR113657: S-(hydroxymethyl)mycothiol:NAD+ oxidoreductase

Reaction: NADH (MNXM10) + 2 H(+) (MNXM1) + formate (MNXM39) + mycothiol (MNXM726899) = S-(hydroxymethyl)mycothiol (MNXM2726) + NAD(+) (MNXM8) + H2O (WATER)
Mass and charge balanced.
EC numbers: 1.1.1.306 (S-(hydroxymethyl)mycothiol dehydrogenase)

The same reaction in each source database:
- KEGG R10301 (S-(hydroxymethyl)mycothiol:NAD+ oxidoreductase): S-(Hydroxymethyl)mycothiol + NAD+ + H2O <=> Formate + Mycothiol + NADH + H+
- ModelSEED rxn40140 (S-(hydroxymethyl)mycothiol:NAD+ oxidoreductase): H2O + NAD + S-(Hydroxymethyl)mycothiol = NADH + Formate + 2 H+ + Mycothiol
